ISY1: innate immunity interactions
Curated in InnateDB. Organism: Homo sapiens.

- SUZ12 physically associates with ISY1 (physical association). anti bait coimmunoprecipitation, epithelial cell, prostate gland, PMID 24457600